Relations of Homo sapiens LINC02538 in Comparative Toxicogenomics Database, through Pathway Commons

LINC02538 is affected by aflatoxin B1 [PMID 30157460]; benzo[e]pyrene [PMID 30157460]; methapyrilene [PMID 30157460].